Text mining of the figure suggests these Homo sapiens genes: ARIH1, AR, CDK5RAP1

Caption: Modulation of androgen and Perlecan regulated Sonic Hedgehog signaling. As changes occur to the tumor microenvironment, prostate cancer cells modulate their use of both androgen and Perlecan mediated Sonic Hedgehog signaling. The use of androgen (T) occurs via the androgen receptor (AR). Perlecan (P) is produced, binds Sonic Hedgehog (S) and signals through the Gli (G) proteins. The heaviness of each arrow indicates relative signaling strength (gene expression, complex formation). Androgen sensitive cells (LNCaP) utilize both androgen and Perlecan-SHH signaling under normal conditions, but decrease Perlecan-SHH signaling under poor growth conditions. In contrast aggressive androgen insensitive cells (C4, C4-2, C4-2B) utilize both pathways, and upregulate the Perlecan-SHH signaling under poor growth conditions. This may occur through increased SHH binding affinity to Perlecan.
Paper: Perlecan, a candidate gene for the CAPB locus, regulates prostate cancer cell growth via the Sonic Hedgehog pathway. Milton W Datta, et al. Mol Cancer. 2006;5:9-9. PMC1421430, F6
Pathway figure: Modulation of androgen and Perlecan regulated Sonic Hedgehog signaling
